MNXR181996: membrane-bound glucose dehydrogenase

Reaction: ubiquinol-10 + D-glucono-1,5-lactone = beta-D-glucose + ubiquinone-10
Mass and charge balanced.
Compounds:
- ubiquinol-10 (MNXM1108515; chebi:64183), C59H92O4, charge 0, SMILES COC1=C(O)C(C)=C(C/C=C(\C)CC/C=C(\C)CC/C=C(\C)CC/C=C(\C)CC/C=C(\C)CC/C=C(\C)CC/C=C(\C)CC/C=C(\C)CC/C=C(\C)CCC=C(C)C)C(O)=C1OC
- D-glucono-1,5-lactone (MNXM1369177; chebi:16217), C6H10O6, charge 0, SMILES O=C1O[C@H](CO)[C@@H](O)[C@H](O)[C@H]1O
- beta-D-glucose (MNXM1364060; chebi:15903), C6H12O6, charge 0, SMILES OC[C@H]1O[C@@H](O)[C@H](O)[C@@H](O)[C@@H]1O
- ubiquinone-10 (MNXM1364539; chebi:46245), C59H90O4, charge 0, SMILES COC1=C(OC)C(=O)C(C/C=C(\C)CC/C=C(\C)CC/C=C(\C)CC/C=C(\C)CC/C=C(\C)CC/C=C(\C)CC/C=C(\C)CC/C=C(\C)CC/C=C(\C)CCC=C(C)C)=C(C)C1=O
EC numbers: 1.1.5.2 (quinoprotein glucose dehydrogenase (PQQ, quinone))

The same reaction in each source database:
- ModelSEED rxn36728 (membrane-bound glucose dehydrogenase; D-glucose:ubiquinone oxidoreductase; GLUCDEHYDROG-RXN.c.metaexp.CPD-9958_UBIQUINONE-10; Glucose dehydrogenase (pyrroloquinoline-quinone); Quinoprotein glucose dehydrogenase; bound glucose dehydrogenase; glucose dehydrogenase; glucose dehydrogenase (PQQ-dependent); glucose dehydrogenase (pyrroloquinoline-quinone); mGDH; quinoprotein D-glucose dehydrogenase; quinoprotein glucose dehydrogenase): beta-D-Glucose + Ubidecarenone = Gluconolactone + ubiquinol(10)
- ModelSEED rxn36731 (membrane-bound glucose dehydrogenase; D-glucose:ubiquinone oxidoreductase; GLUCDEHYDROG-RXN.p.metaexp.CPD-9958_UBIQUINONE-10; Glucose dehydrogenase (pyrroloquinoline-quinone); Quinoprotein glucose dehydrogenase; bound glucose dehydrogenase; glucose dehydrogenase; glucose dehydrogenase (PQQ-dependent); glucose dehydrogenase (pyrroloquinoline-quinone); mGDH; quinoprotein D-glucose dehydrogenase; quinoprotein glucose dehydrogenase): beta-D-Glucose + Ubidecarenone = Gluconolactone + ubiquinol(10)
- ModelSEED rxn39003 (Quinoprotein glucose dehydrogenase; D-glucose:ubiquinone oxidoreductase; GLUCDEHYDROG-RXN.w.brachyexp.CPD-9958_UBIQUINONE-10; Glucose dehydrogenase (pyrroloquinoline-quinone); bound glucose dehydrogenase; glucose dehydrogenase; glucose dehydrogenase (PQQ-dependent); glucose dehydrogenase (pyrroloquinoline-quinone); mGDH; quinoprotein D-glucose dehydrogenase; quinoprotein glucose dehydrogenase): beta-D-Glucose + Ubidecarenone = Gluconolactone + ubiquinol(10)
